Fatty acid activation in Homo sapiens
Subsystem of Chang2010_Reduced_Kidney_FBA (BioModels MODEL1011080004), a genome-scale metabolic model of Homo sapiens. It holds 1 reaction and 1 gene.

1. fatty-acid--CoAligase (FACOAL191)
   ATP + CoA + pristanic acid => AMP + Diphosphate + pristanoyl coa  (cytoplasm)
   Genes: SLC27A2